Organism: Methylobacterium radiotolerans (strain ATCC 27329 / DSM 1819 / JCM 2831 / NBRC 15690 / NCIMB 10815 / 0-1)

Sub-pathway: 2,5-dioxopentanoate from D-glucarate
Step 2 of 2: Probable 5-dehydro-4-deoxyglucarate dehydratase, gene Mrad2831_5150, UniProt B1LW44, EC 4.2.1.41
  5-dehydro-4-deoxy-D-glucarate + H(+) = 2,5-dioxopentanoate + CO2 + H2O [RHEA:24608]
  Evidence for the pathway: by sequence model

Pathway: D-glucarate degradation (carbohydrate acid metabolism) in Methylobacterium radiotolerans (strain ATCC 27329 / DSM 1819 / JCM 2831 / NBRC 15690 / NCIMB 10815 / 0-1).
